MNXR197810: D-fructose:NADP+ 5-oxidoreductase

Reaction: D-fructose + NADP(+) = H(+) + NADPH + 5-dehydro-D-fructose
Mass and charge balanced.
Compounds:
- D-fructose (MNXM1363862; chebi:37721), C6H12O6, charge 0, SMILES OC[C@H]1OC(O)(CO)[C@@H](O)[C@@H]1O
- NADP(+) (MNXM5; chebi:58349), C21H25N7O17P3, charge -3, SMILES NC(=O)C1=CC=C[N+]([C@@H]2O[C@H](COP(=O)([O-])OP(=O)([O-])OC[C@H]3O[C@@H](N4C=NC5=C4N=CN=C5N)[C@H](OP(=O)([O-])[O-])[C@@H]3O)[C@@H](O)[C@H]2O)=C1
- H(+) (MNXM1; mnx:PROTON), H, charge 1, SMILES [H+]
- NADPH (MNXM738702; chebi:57783), C21H26N7O17P3, charge -4, SMILES NC(=O)C1=CN([C@@H]2O[C@H](COP(=O)([O-])OP(=O)([O-])OC[C@H]3O[C@@H](N4C=NC5=C4N=CN=C5N)[C@H](OP(=O)([O-])[O-])[C@@H]3O)[C@@H](O)[C@H]2O)C=CC1
- 5-dehydro-D-fructose (MNXM855; chebi:17011), C6H10O6, charge 0, SMILES O=C(CO)[C@@H](O)[C@H](O)C(=O)CO
EC numbers: 1.1.1.124 (fructose 5-dehydrogenase (NADP(+))); 1.14.13.50 (pentachlorophenol monooxygenase); 2.5.1.18 (glutathione transferase); 2.7.1.59 (N-acetylglucosamine kinase); 3.2.1.14 (chitinase); 3.2.1.165 (exo-1,4-beta-D-glucosaminidase); 4.1.3.3 (N-acetylneuraminate lyase); 4.2.1.66 (cyanide hydratase); 5.1.3.8 (N-acylglucosamine 2-epimerase)

The same reaction in each source database:
- KEGG R08651 (D-fructose:NADP+ 5-oxidoreductase): D-Fructose + NADP+ <=> 5-Dehydro-D-fructose + NADPH + H+
- Rhea 14069: D-fructose + NADP(+) = 5-dehydro-D-fructose + NADPH + H(+)
- ModelSEED rxn00631 (D-Fructose:NADP+ 5-oxidoreductase; D-fructose:NADP+ 5-oxidoreductase; R00871): NADP + D-Fructose = NADPH + H+ + 5-Dehydro-D-fructose
- ModelSEED rxn15775 (D-fructose:NADP+ 5-oxidoreductase; D-Fructose:NADP+ 5-oxidoreductase; R08651): NADP + D-Fructose = NADPH + H+ + 5-Dehydro-D-fructose
- ModelSEED rxn19732 (5-keto-D-fructose reductase (NADP+); 5-ketofructose reductase (NADP); ATP:N-acetyl-D-glucosamine 6-phosphotransferase; D-(-)fructose:(NADP+) 5-oxidoreductase; D-fructose:NADP+ 5-oxidoreductase; FRUCTOSE-5-DEHYDROGENASE-NADP+-RXN.c; Formamide hydro-lyase; Glutathione S-transferase; N-Acetylneuraminate lyase; N-Acetylneuraminate pyruvate-lyase; N-Acetylneuraminate pyruvate-lyase (N-acetyl-D-mannosamine-forming); N-acetyl-D-glucosamine 2-epimerase; N-acetylglucosamine kinase; R-nitrile:glutathione R-transferase; [1,4-(N-Acetyl-beta-D-glucosaminyl)]n glycanohydrolase; beta-D-glucosaminide glucosaminohydrolase; bromoxynil,NADPH:oxygen oxidoreductase; cyanide hydratase; formamide dehydratase; formamide hydro-lyase; formamide hydro-lyase (cyanide-forming); fructose 5-(nicotinamide adenine dinucleotide phosphate) dehydrogenase; fructose 5-dehydrogenase (NADP); fructose 5-dehydrogenase (NADP+)): NADP + C10906 = NADPH + H+ + 5-Dehydro-D-fructose
- ModelSEED rxn39274 (D-Fructose:NADP+ 5-oxidoreductase): NADP + C10906 = NADPH + H+ + 5-Dehydro-D-fructose
